MNXR102629: Phenylphosphate carboxylase

Reaction: CO2 (MNXM13) + phenyl phosphate (MNXM5261) + H2O (WATER) = 4-hydroxybenzoate (MNXM164) + H(+) (MNXM1) + phosphate (MNXM9)
Mass and charge balanced.
Compounds:
- CO2 (MNXM13; chebi:16526), CO2, charge 0, SMILES O=C=O
- phenyl phosphate (MNXM5261; chebi:193089), C6H5O4P, charge -2, SMILES O=P([O-])([O-])OC1=CC=CC=C1
- H2O (WATER; mnx:WATER), H2O, charge 0, SMILES [H]O[H]
- 4-hydroxybenzoate (MNXM164; chebi:17879), C7H5O3, charge -1, SMILES O=C([O-])C1=CC=C(O)C=C1
- H(+) (MNXM1; mnx:PROTON), H, charge 1, SMILES [H+]
- phosphate (MNXM9; chebi:43474), HO4P, charge -2, SMILES [H]OP(=O)([O-])[O-]
EC numbers: 4.1.1.123 (phenyl-phosphate phosphatase/carboxylase); 6.4.1.-

The same reaction in each source database:
- BiGG PHEPC (Phenylphosphate carboxylase): 4-Hydroxybenzoate + H+ + Phosphate = CO2 CO2 + H2O H2O + Phenylphosphate
- KEGG R05603 (4-hydroxybenzoate carboxy-lyase (phenyl phosphate-forming)): Phenolic phosphate + CO2 + H2O <=> 4-Hydroxybenzoate + Orthophosphate
- MetaCyc PHENYLPCARB-RXN: H+ + 4-hydroxybenzoate + phosphate <= phenyl phosphate + CO2 + H2O
- Rhea 74015: 4-hydroxybenzoate + phosphate + H(+) = phenyl phosphate + CO2 + H2O
- ModelSEED rxn03882 (R05603): H2O + CO2 + Phenylphosphate = Phosphate + H+ + 4-Hydroxybenzoate
